Module: Coenzyme A biosynthesis, pantothenate => CoA
KEGG module M00120
Class: Pathway modules > Metabolism of cofactors and vitamins > Cofactor and vitamin metabolism

[Reaction steps]
1) Pantothenate => D-4'-Phosphopantothenate. ATP + Pantothenate <=> ADP + D-4'-Phosphopantothenate (R03018, EC 2.7.1.33); catalysed by type I pantothenate kinase (coaA, K00867), biotin---[acetyl-CoA-carboxylase] ligase / type III pantothenate kinase (birA-coaX, K01947), type III pantothenate kinase (coaX, K03525), type II pantothenate kinase (PANK1_2_3, CAB1, K09680). Genes: human PANK1, PANK4, PANK3, PANK2; budding yeast CAB1; Arabidopsis PANK1; E. coli coaA.
2) D-4'-Phosphopantothenate => (R)-4'-Phosphopantothenoyl-L-cysteine. ATP + D-4'-Phosphopantothenate + L-Cysteine <=> AMP + Diphosphate + (R)-4'-Phosphopantothenoyl-L-cysteine (R04230, EC 6.3.2.51); catalysed by phosphopantothenate---cysteine ligase (ATP) (PPCS, COAB, K01922). Genes: human PPCS; budding yeast CAB2; Arabidopsis COAB, AT5G02080. Alternatively: CTP + D-4'-Phosphopantothenate + L-Cysteine <=> CMP + Diphosphate + (R)-4'-Phosphopantothenoyl-L-cysteine (R04231, EC 6.3.2.5); catalysed by phosphopantothenoylcysteine decarboxylase / phosphopantothenate---cysteine ligase (coaBC, dfp, K13038), phosphopantothenate---cysteine ligase (CTP) (coaB, K21977). Genes: E. coli dfp.
3) (R)-4'-Phosphopantothenoyl-L-cysteine => Pantetheine 4'-phosphate. (R)-4'-Phosphopantothenoyl-L-cysteine <=> Pantetheine 4'-phosphate + CO2 (R03269, EC 4.1.1.36); catalysed by phosphopantothenoylcysteine decarboxylase (PPCDC, coaC, K01598), phosphopantothenoylcysteine decarboxylase / phosphopantothenate---cysteine ligase (coaBC, dfp, K13038). Genes: human PPCDC; budding yeast CAB3; Arabidopsis ATHAL3B, HAL3A; E. coli dfp.
4) Pantetheine 4'-phosphate => Dephospho-CoA. ATP + Pantetheine 4'-phosphate <=> Diphosphate + Dephospho-CoA (R03035, EC 2.7.7.3); catalysed by pantetheine-phosphate adenylyltransferase (coaD, kdtB, K00954), pantetheine-phosphate adenylyltransferase (K02201), phosphopantetheine adenylyltransferase / dephospho-CoA kinase (COASY, K02318). Genes: human COASY; budding yeast CAB4; Arabidopsis COAD; E. coli coaD.
5) Dephospho-CoA => CoA. ATP + Dephospho-CoA <=> ADP + CoA (R00130, EC 2.7.1.24); catalysed by dephospho-CoA kinase (coaE, K00859), phosphopantetheine adenylyltransferase / dephospho-CoA kinase (COASY, K02318). Genes: human COASY; budding yeast CAB5; Arabidopsis ATCOAE; E. coli coaE.

[Required orthologs, block by block]
1) type I pantothenate kinase (coaA, K00867) or type III pantothenate kinase (coaX, K03525) or biotin---[acetyl-CoA-carboxylase] ligase / type III pantothenate kinase (birA-coaX, K01947) or type II pantothenate kinase (PANK1_2_3, CAB1, K09680)
2) [phosphopantothenate---cysteine ligase (ATP) (PPCS, COAB, K01922) or phosphopantothenate---cysteine ligase (CTP) (coaB, K21977)], then [phosphopantothenoylcysteine decarboxylase (PPCDC, coaC, K01598) or phosphopantothenoylcysteine decarboxylase / phosphopantothenate---cysteine ligase (coaBC, dfp, K13038)]
3) [phosphopantetheine adenylyltransferase / dephospho-CoA kinase (COASY, K02318) or [pantetheine-phosphate adenylyltransferase (coaD, kdtB, K00954) or pantetheine-phosphate adenylyltransferase (K02201)]], then dephospho-CoA kinase (coaE, K00859)

[Logical definition]
(K00867,K03525,K01947,K09680) ((K01922,K21977) K01598,K13038) (K02318,(K00954,K02201) K00859)

[Organisms with the complete set]
9139 genomes: Bacteria 8272, Animals 676, Plants 139, Fungi 48, Protists 4
Including Homo sapiens (human), Mus musculus (house mouse), Drosophila melanogaster (fruit fly), Caenorhabditis elegans (nematode), Saccharomyces cerevisiae (budding yeast), Arabidopsis thaliana (thale cress), Escherichia coli K-12 MG1655, Bacillus subtilis subsp. subtilis 168

[Pathways]
Pantothenate and CoA biosynthesis (map00770)
Metabolic pathways (map01100)
Biosynthesis of cofactors (map01240)

[References]
Leonardi R et al. Coenzyme A: back in action. Prog Lipid Res 44:125-53 (2005) doi:10.1016/j.plipres.2005.04.001
